# Transfer of a poly(ribitol-phosphate) beta-N-acetylglucosaminyl group: reactions of human microbiome metabolites

Source: MiMeDB, the Microbial Metabolites Database

## Reactions (main precursor => main product)
Uridine diphosphate-N-acetylglucosamine => Uridine 5'-diphosphate; enzyme: Poly(ribitol-phosphate) beta-N-acetylglucosaminyltransferase TarS; found in 2 microbes; source RHEA
Uridine diphosphate-N-acetylglucosamine => Uridine 5'-diphosphate; enzyme: Poly(ribitol-phosphate) beta-N-acetylglucosaminyltransferase TarP; found in 1 microbe, among them Staphylococcus aureus; source RHEA